MNXR113689: S,S-dimethyl-beta-propiothetin:tetrahydrofolate S-methyltransferase

Reaction: (6S)-5,6,7,8-tetrahydrofolate + S,S-dimethyl-beta-propiothetin = (6S)-5-methyl-5,6,7,8-tetrahydrofolate + H(+) + 3-(methylsulfanyl)propanoate
Mass and charge balanced.
EC numbers: 2.1.1.-; 2.1.1.269 (dimethylsulfoniopropionate demethylase)

The same reaction in each source database:
- KEGG R10333 (S,S-dimethyl-beta-propiothetin:tetrahydrofolate S-methyltransferase): S,S-Dimethyl-beta-propiothetin + Tetrahydrofolate <=> 3-(Methylthio)propanoate + 5-Methyltetrahydrofolate
- Rhea 35467: S,S-dimethyl-beta-propiothetin + (6S)-5,6,7,8-tetrahydrofolate = 3-(methylsulfanyl)propanoate + (6S)-5-methyl-5,6,7,8-tetrahydrofolate + H(+)
- ModelSEED rxn25795 (dimethylsulfoniopropionate demthylase; RXN-9736.c; S,S-dimethyl-beta-propiothetin:tetrahydrofolate S-methyltransferase): H+ + 5-Methyltetrahydrofolate + 3-Methylthiopropionate = Tetrahydrofolate + DMSP
